# ANKRD42 (ankyrin repeat domain 42)

Organism: Homo sapiens
Source: CollecTRI2
Regulator class: candidate transcription cofactor
Content: signed links from curated resources and from text mining of abstracts (ExTRI2); counts in brackets are statements of an increase or a decrease

Activated targets (1):
- MANF (mesencephalic astrocyte derived neurotrophic factor): ExTRI2; PMID 29503641

Targets with no sign in the literature, given a positive sign by the database's default rules (1):
- ACE2 (angiotensin converting enzyme 2): ExTRI2; PMID 33883027
